Pantothenic Acid (part 4 of 6)
Ovis aries, Comparative Toxicogenomics Database, MeSH D010205

- [[Biotin co-treated with Pantothenic Acid co-treated with INS protein co-treated with Dexamethasone co-treated with 1-Methyl-3-isobutylxanthine co-treated with Rosiglitazone] results in increased susceptibility to bisphenol A] which results in decreased expression of MERTK mRNA (PMID 35504463)
- [[Biotin co-treated with Pantothenic Acid co-treated with INS protein co-treated with Dexamethasone co-treated with 1-Methyl-3-isobutylxanthine co-treated with Rosiglitazone] results in increased susceptibility to bisphenol A] which results in decreased expression of METRNL mRNA (PMID 35504463)
- [[Biotin co-treated with Pantothenic Acid co-treated with INS protein co-treated with Dexamethasone co-treated with 1-Methyl-3-isobutylxanthine co-treated with Rosiglitazone] results in increased susceptibility to bisphenol A] which results in decreased expression of MICAL1 mRNA (PMID 35504463)
- [[Biotin co-treated with Pantothenic Acid co-treated with INS protein co-treated with Dexamethasone co-treated with 1-Methyl-3-isobutylxanthine co-treated with Rosiglitazone] results in increased susceptibility to bisphenol A] which results in decreased expression of MID1 mRNA (PMID 35504463)
- [[Biotin co-treated with Pantothenic Acid co-treated with INS protein co-treated with Dexamethasone co-treated with 1-Methyl-3-isobutylxanthine co-treated with Rosiglitazone] results in increased susceptibility to bisphenol A] which results in decreased expression of MID2 mRNA (PMID 35504463)
- [[Biotin co-treated with Pantothenic Acid co-treated with INS protein co-treated with Dexamethasone co-treated with 1-Methyl-3-isobutylxanthine co-treated with Rosiglitazone] results in increased susceptibility to bisphenol A] which results in decreased expression of MME mRNA (PMID 35504463)
- [[Biotin co-treated with Pantothenic Acid co-treated with INS protein co-treated with Dexamethasone co-treated with 1-Methyl-3-isobutylxanthine co-treated with Rosiglitazone] results in increased susceptibility to bisphenol A] which results in decreased expression of MMP13 mRNA (PMID 35504463)
- [[Biotin co-treated with Pantothenic Acid co-treated with INS protein co-treated with Dexamethasone co-treated with 1-Methyl-3-isobutylxanthine co-treated with Rosiglitazone] results in increased susceptibility to bisphenol A] which results in decreased expression of MTCL2 mRNA (PMID 35504463)
- [[Biotin co-treated with Pantothenic Acid co-treated with INS protein co-treated with Dexamethasone co-treated with 1-Methyl-3-isobutylxanthine co-treated with Rosiglitazone] results in increased susceptibility to bisphenol A] which results in decreased expression of MXRA5 mRNA (PMID 35504463)
- [[Biotin co-treated with Pantothenic Acid co-treated with INS protein co-treated with Dexamethasone co-treated with 1-Methyl-3-isobutylxanthine co-treated with Rosiglitazone] results in increased susceptibility to bisphenol A] which results in decreased expression of MYEF2 mRNA (PMID 35504463)
- [[Biotin co-treated with Pantothenic Acid co-treated with INS protein co-treated with Dexamethasone co-treated with 1-Methyl-3-isobutylxanthine co-treated with Rosiglitazone] results in increased susceptibility to bisphenol A] which results in decreased expression of MYO6 mRNA (PMID 35504463)
- [[Biotin co-treated with Pantothenic Acid co-treated with INS protein co-treated with Dexamethasone co-treated with 1-Methyl-3-isobutylxanthine co-treated with Rosiglitazone] results in increased susceptibility to bisphenol A] which results in decreased expression of MYO9A mRNA (PMID 35504463)
- [[Biotin co-treated with Pantothenic Acid co-treated with INS protein co-treated with Dexamethasone co-treated with 1-Methyl-3-isobutylxanthine co-treated with Rosiglitazone] results in increased susceptibility to bisphenol A] which results in decreased expression of N4BP1 mRNA (PMID 35504463)
- [[Biotin co-treated with Pantothenic Acid co-treated with INS protein co-treated with Dexamethasone co-treated with 1-Methyl-3-isobutylxanthine co-treated with Rosiglitazone] results in increased susceptibility to bisphenol A] which results in decreased expression of NAALADL2 mRNA (PMID 35504463)
- [[Biotin co-treated with Pantothenic Acid co-treated with INS protein co-treated with Dexamethasone co-treated with 1-Methyl-3-isobutylxanthine co-treated with Rosiglitazone] results in increased susceptibility to bisphenol A] which results in decreased expression of NBEAL1 mRNA (PMID 35504463)
- [[Biotin co-treated with Pantothenic Acid co-treated with INS protein co-treated with Dexamethasone co-treated with 1-Methyl-3-isobutylxanthine co-treated with Rosiglitazone] results in increased susceptibility to bisphenol A] which results in decreased expression of NCAM1 mRNA (PMID 35504463)
- [[Biotin co-treated with Pantothenic Acid co-treated with INS protein co-treated with Dexamethasone co-treated with 1-Methyl-3-isobutylxanthine co-treated with Rosiglitazone] results in increased susceptibility to bisphenol A] which results in decreased expression of NCKAP5 mRNA (PMID 35504463)
- [[Biotin co-treated with Pantothenic Acid co-treated with INS protein co-treated with Dexamethasone co-treated with 1-Methyl-3-isobutylxanthine co-treated with Rosiglitazone] results in increased susceptibility to bisphenol A] which results in decreased expression of NEB mRNA (PMID 35504463)
- [[Biotin co-treated with Pantothenic Acid co-treated with INS protein co-treated with Dexamethasone co-treated with 1-Methyl-3-isobutylxanthine co-treated with Rosiglitazone] results in increased susceptibility to bisphenol A] which results in decreased expression of NEDD4L mRNA (PMID 35504463)
- [[Biotin co-treated with Pantothenic Acid co-treated with INS protein co-treated with Dexamethasone co-treated with 1-Methyl-3-isobutylxanthine co-treated with Rosiglitazone] results in increased susceptibility to bisphenol A] which results in decreased expression of NELL2 mRNA (PMID 35504463)
- [[Biotin co-treated with Pantothenic Acid co-treated with INS protein co-treated with Dexamethasone co-treated with 1-Methyl-3-isobutylxanthine co-treated with Rosiglitazone] results in increased susceptibility to bisphenol A] which results in decreased expression of NES mRNA (PMID 35504463)
- [[Biotin co-treated with Pantothenic Acid co-treated with INS protein co-treated with Dexamethasone co-treated with 1-Methyl-3-isobutylxanthine co-treated with Rosiglitazone] results in increased susceptibility to bisphenol A] which results in decreased expression of NEXMIF mRNA (PMID 35504463)
- [[Biotin co-treated with Pantothenic Acid co-treated with INS protein co-treated with Dexamethasone co-treated with 1-Methyl-3-isobutylxanthine co-treated with Rosiglitazone] results in increased susceptibility to bisphenol A] which results in decreased expression of NFAT5 mRNA (PMID 35504463)
- [[Biotin co-treated with Pantothenic Acid co-treated with INS protein co-treated with Dexamethasone co-treated with 1-Methyl-3-isobutylxanthine co-treated with Rosiglitazone] results in increased susceptibility to bisphenol A] which results in decreased expression of NHLRC2 mRNA (PMID 35504463)
- [[Biotin co-treated with Pantothenic Acid co-treated with INS protein co-treated with Dexamethasone co-treated with 1-Methyl-3-isobutylxanthine co-treated with Rosiglitazone] results in increased susceptibility to bisphenol A] which results in decreased expression of NHSL2 mRNA (PMID 35504463)
- [[Biotin co-treated with Pantothenic Acid co-treated with INS protein co-treated with Dexamethasone co-treated with 1-Methyl-3-isobutylxanthine co-treated with Rosiglitazone] results in increased susceptibility to bisphenol A] which results in decreased expression of NHSL3 mRNA (PMID 35504463)
- [[Biotin co-treated with Pantothenic Acid co-treated with INS protein co-treated with Dexamethasone co-treated with 1-Methyl-3-isobutylxanthine co-treated with Rosiglitazone] results in increased susceptibility to bisphenol A] which results in decreased expression of NHS mRNA (PMID 35504463)
- [[Biotin co-treated with Pantothenic Acid co-treated with INS protein co-treated with Dexamethasone co-treated with 1-Methyl-3-isobutylxanthine co-treated with Rosiglitazone] results in increased susceptibility to bisphenol A] which results in decreased expression of NOL4L mRNA (PMID 35504463)
- [[Biotin co-treated with Pantothenic Acid co-treated with INS protein co-treated with Dexamethasone co-treated with 1-Methyl-3-isobutylxanthine co-treated with Rosiglitazone] results in increased susceptibility to bisphenol A] which results in decreased expression of NOTCH3 mRNA (PMID 35504463)
- [[Biotin co-treated with Pantothenic Acid co-treated with INS protein co-treated with Dexamethasone co-treated with 1-Methyl-3-isobutylxanthine co-treated with Rosiglitazone] results in increased susceptibility to bisphenol A] which results in decreased expression of NR4A1 mRNA (PMID 35504463)
- [[Biotin co-treated with Pantothenic Acid co-treated with INS protein co-treated with Dexamethasone co-treated with 1-Methyl-3-isobutylxanthine co-treated with Rosiglitazone] results in increased susceptibility to bisphenol A] which results in decreased expression of NSD3 mRNA (PMID 35504463)
- [[Biotin co-treated with Pantothenic Acid co-treated with INS protein co-treated with Dexamethasone co-treated with 1-Methyl-3-isobutylxanthine co-treated with Rosiglitazone] results in increased susceptibility to bisphenol A] which results in decreased expression of NSG1 mRNA (PMID 35504463)
- [[Biotin co-treated with Pantothenic Acid co-treated with INS protein co-treated with Dexamethasone co-treated with 1-Methyl-3-isobutylxanthine co-treated with Rosiglitazone] results in increased susceptibility to bisphenol A] which results in decreased expression of NTN4 mRNA (PMID 35504463)
- [[Biotin co-treated with Pantothenic Acid co-treated with INS protein co-treated with Dexamethasone co-treated with 1-Methyl-3-isobutylxanthine co-treated with Rosiglitazone] results in increased susceptibility to bisphenol A] which results in decreased expression of NTRK2 mRNA (PMID 35504463)
- [[Biotin co-treated with Pantothenic Acid co-treated with INS protein co-treated with Dexamethasone co-treated with 1-Methyl-3-isobutylxanthine co-treated with Rosiglitazone] results in increased susceptibility to bisphenol A] which results in decreased expression of OCA2 mRNA (PMID 35504463)
- [[Biotin co-treated with Pantothenic Acid co-treated with INS protein co-treated with Dexamethasone co-treated with 1-Methyl-3-isobutylxanthine co-treated with Rosiglitazone] results in increased susceptibility to bisphenol A] which results in decreased expression of PAK3 mRNA (PMID 35504463)
- [[Biotin co-treated with Pantothenic Acid co-treated with INS protein co-treated with Dexamethasone co-treated with 1-Methyl-3-isobutylxanthine co-treated with Rosiglitazone] results in increased susceptibility to bisphenol A] which results in decreased expression of PAMR1 mRNA (PMID 35504463)
- [[Biotin co-treated with Pantothenic Acid co-treated with INS protein co-treated with Dexamethasone co-treated with 1-Methyl-3-isobutylxanthine co-treated with Rosiglitazone] results in increased susceptibility to bisphenol A] which results in decreased expression of PAPPA mRNA (PMID 35504463)
- [[Biotin co-treated with Pantothenic Acid co-treated with INS protein co-treated with Dexamethasone co-treated with 1-Methyl-3-isobutylxanthine co-treated with Rosiglitazone] results in increased susceptibility to bisphenol A] which results in decreased expression of PAPSS2 mRNA (PMID 35504463)
- [[Biotin co-treated with Pantothenic Acid co-treated with INS protein co-treated with Dexamethasone co-treated with 1-Methyl-3-isobutylxanthine co-treated with Rosiglitazone] results in increased susceptibility to bisphenol A] which results in decreased expression of PARM1 mRNA (PMID 35504463)
- [[Biotin co-treated with Pantothenic Acid co-treated with INS protein co-treated with Dexamethasone co-treated with 1-Methyl-3-isobutylxanthine co-treated with Rosiglitazone] results in increased susceptibility to bisphenol A] which results in decreased expression of PAX8 mRNA (PMID 35504463)
- [[Biotin co-treated with Pantothenic Acid co-treated with INS protein co-treated with Dexamethasone co-treated with 1-Methyl-3-isobutylxanthine co-treated with Rosiglitazone] results in increased susceptibility to bisphenol A] which results in decreased expression of PCDH10 mRNA (PMID 35504463)
- [[Biotin co-treated with Pantothenic Acid co-treated with INS protein co-treated with Dexamethasone co-treated with 1-Methyl-3-isobutylxanthine co-treated with Rosiglitazone] results in increased susceptibility to bisphenol A] which results in decreased expression of PCLO mRNA (PMID 35504463)
- [[Biotin co-treated with Pantothenic Acid co-treated with INS protein co-treated with Dexamethasone co-treated with 1-Methyl-3-isobutylxanthine co-treated with Rosiglitazone] results in increased susceptibility to bisphenol A] which results in decreased expression of PC mRNA (PMID 35504463)
- [[Biotin co-treated with Pantothenic Acid co-treated with INS protein co-treated with Dexamethasone co-treated with 1-Methyl-3-isobutylxanthine co-treated with Rosiglitazone] results in increased susceptibility to bisphenol A] which results in decreased expression of PCNX1 mRNA (PMID 35504463)
- [[Biotin co-treated with Pantothenic Acid co-treated with INS protein co-treated with Dexamethasone co-treated with 1-Methyl-3-isobutylxanthine co-treated with Rosiglitazone] results in increased susceptibility to bisphenol A] which results in decreased expression of PDE3A mRNA (PMID 35504463)
- [[Biotin co-treated with Pantothenic Acid co-treated with INS protein co-treated with Dexamethasone co-treated with 1-Methyl-3-isobutylxanthine co-treated with Rosiglitazone] results in increased susceptibility to bisphenol A] which results in decreased expression of PDZK1 mRNA (PMID 35504463)
- [[Biotin co-treated with Pantothenic Acid co-treated with INS protein co-treated with Dexamethasone co-treated with 1-Methyl-3-isobutylxanthine co-treated with Rosiglitazone] results in increased susceptibility to bisphenol A] which results in decreased expression of PFKL mRNA (PMID 35504463)
- [[Biotin co-treated with Pantothenic Acid co-treated with INS protein co-treated with Dexamethasone co-treated with 1-Methyl-3-isobutylxanthine co-treated with Rosiglitazone] results in increased susceptibility to bisphenol A] which results in decreased expression of PGAM2 mRNA (PMID 35504463)
- [[Biotin co-treated with Pantothenic Acid co-treated with INS protein co-treated with Dexamethasone co-treated with 1-Methyl-3-isobutylxanthine co-treated with Rosiglitazone] results in increased susceptibility to bisphenol A] which results in decreased expression of PGM2L1 mRNA (PMID 35504463)
- [[Biotin co-treated with Pantothenic Acid co-treated with INS protein co-treated with Dexamethasone co-treated with 1-Methyl-3-isobutylxanthine co-treated with Rosiglitazone] results in increased susceptibility to bisphenol A] which results in decreased expression of PHC3 mRNA (PMID 35504463)
- [[Biotin co-treated with Pantothenic Acid co-treated with INS protein co-treated with Dexamethasone co-treated with 1-Methyl-3-isobutylxanthine co-treated with Rosiglitazone] results in increased susceptibility to bisphenol A] which results in decreased expression of PHLDB2 mRNA (PMID 35504463)
- [[Biotin co-treated with Pantothenic Acid co-treated with INS protein co-treated with Dexamethasone co-treated with 1-Methyl-3-isobutylxanthine co-treated with Rosiglitazone] results in increased susceptibility to bisphenol A] which results in decreased expression of PIK3C2A mRNA (PMID 35504463)
- [[Biotin co-treated with Pantothenic Acid co-treated with INS protein co-treated with Dexamethasone co-treated with 1-Methyl-3-isobutylxanthine co-treated with Rosiglitazone] results in increased susceptibility to bisphenol A] which results in decreased expression of PIK3C2B mRNA (PMID 35504463)
- [[Biotin co-treated with Pantothenic Acid co-treated with INS protein co-treated with Dexamethasone co-treated with 1-Methyl-3-isobutylxanthine co-treated with Rosiglitazone] results in increased susceptibility to bisphenol A] which results in decreased expression of PIK3CB mRNA (PMID 35504463)
- [[Biotin co-treated with Pantothenic Acid co-treated with INS protein co-treated with Dexamethasone co-treated with 1-Methyl-3-isobutylxanthine co-treated with Rosiglitazone] results in increased susceptibility to bisphenol A] which results in decreased expression of PLCB4 mRNA (PMID 35504463)
- [[Biotin co-treated with Pantothenic Acid co-treated with INS protein co-treated with Dexamethasone co-treated with 1-Methyl-3-isobutylxanthine co-treated with Rosiglitazone] results in increased susceptibility to bisphenol A] which results in decreased expression of PLEKHA7 mRNA (PMID 35504463)
- [[Biotin co-treated with Pantothenic Acid co-treated with INS protein co-treated with Dexamethasone co-treated with 1-Methyl-3-isobutylxanthine co-treated with Rosiglitazone] results in increased susceptibility to bisphenol A] which results in decreased expression of PLEKHG1 mRNA (PMID 35504463)
- [[Biotin co-treated with Pantothenic Acid co-treated with INS protein co-treated with Dexamethasone co-treated with 1-Methyl-3-isobutylxanthine co-treated with Rosiglitazone] results in increased susceptibility to bisphenol A] which results in decreased expression of PLEKHG3 mRNA (PMID 35504463)
- [[Biotin co-treated with Pantothenic Acid co-treated with INS protein co-treated with Dexamethasone co-treated with 1-Methyl-3-isobutylxanthine co-treated with Rosiglitazone] results in increased susceptibility to bisphenol A] which results in decreased expression of PLK3 mRNA (PMID 35504463)
- [[Biotin co-treated with Pantothenic Acid co-treated with INS protein co-treated with Dexamethasone co-treated with 1-Methyl-3-isobutylxanthine co-treated with Rosiglitazone] results in increased susceptibility to bisphenol A] which results in decreased expression of PLPPR3 mRNA (PMID 35504463)
- [[Biotin co-treated with Pantothenic Acid co-treated with INS protein co-treated with Dexamethasone co-treated with 1-Methyl-3-isobutylxanthine co-treated with Rosiglitazone] results in increased susceptibility to bisphenol A] which results in decreased expression of PLS1 mRNA (PMID 35504463)
- [[Biotin co-treated with Pantothenic Acid co-treated with INS protein co-treated with Dexamethasone co-treated with 1-Methyl-3-isobutylxanthine co-treated with Rosiglitazone] results in increased susceptibility to bisphenol A] which results in decreased expression of PLXNA2 mRNA (PMID 35504463)
- [[Biotin co-treated with Pantothenic Acid co-treated with INS protein co-treated with Dexamethasone co-treated with 1-Methyl-3-isobutylxanthine co-treated with Rosiglitazone] results in increased susceptibility to bisphenol A] which results in decreased expression of PLXNC1 mRNA (PMID 35504463)
- [[Biotin co-treated with Pantothenic Acid co-treated with INS protein co-treated with Dexamethasone co-treated with 1-Methyl-3-isobutylxanthine co-treated with Rosiglitazone] results in increased susceptibility to bisphenol A] which results in decreased expression of PMEPA1 mRNA (PMID 35504463)
- [[Biotin co-treated with Pantothenic Acid co-treated with INS protein co-treated with Dexamethasone co-treated with 1-Methyl-3-isobutylxanthine co-treated with Rosiglitazone] results in increased susceptibility to bisphenol A] which results in decreased expression of PMP22 mRNA (PMID 35504463)
- [[Biotin co-treated with Pantothenic Acid co-treated with INS protein co-treated with Dexamethasone co-treated with 1-Methyl-3-isobutylxanthine co-treated with Rosiglitazone] results in increased susceptibility to bisphenol A] which results in decreased expression of POU2F1 mRNA (PMID 35504463)
- [[Biotin co-treated with Pantothenic Acid co-treated with INS protein co-treated with Dexamethasone co-treated with 1-Methyl-3-isobutylxanthine co-treated with Rosiglitazone] results in increased susceptibility to bisphenol A] which results in decreased expression of PPARA mRNA (PMID 35504463)
- [[Biotin co-treated with Pantothenic Acid co-treated with INS protein co-treated with Dexamethasone co-treated with 1-Methyl-3-isobutylxanthine co-treated with Rosiglitazone] results in increased susceptibility to bisphenol A] which results in decreased expression of PPARGC1A mRNA (PMID 35504463)
- [[Biotin co-treated with Pantothenic Acid co-treated with INS protein co-treated with Dexamethasone co-treated with 1-Methyl-3-isobutylxanthine co-treated with Rosiglitazone] results in increased susceptibility to bisphenol A] which results in decreased expression of PPFIA4 mRNA (PMID 35504463)
- [[Biotin co-treated with Pantothenic Acid co-treated with INS protein co-treated with Dexamethasone co-treated with 1-Methyl-3-isobutylxanthine co-treated with Rosiglitazone] results in increased susceptibility to bisphenol A] which results in decreased expression of PPFIBP2 mRNA (PMID 35504463)
- [[Biotin co-treated with Pantothenic Acid co-treated with INS protein co-treated with Dexamethasone co-treated with 1-Methyl-3-isobutylxanthine co-treated with Rosiglitazone] results in increased susceptibility to bisphenol A] which results in decreased expression of PPM1K mRNA (PMID 35504463)
- [[Biotin co-treated with Pantothenic Acid co-treated with INS protein co-treated with Dexamethasone co-treated with 1-Methyl-3-isobutylxanthine co-treated with Rosiglitazone] results in increased susceptibility to bisphenol A] which results in decreased expression of PPP1R16B mRNA (PMID 35504463)
- [[Biotin co-treated with Pantothenic Acid co-treated with INS protein co-treated with Dexamethasone co-treated with 1-Methyl-3-isobutylxanthine co-treated with Rosiglitazone] results in increased susceptibility to bisphenol A] which results in decreased expression of PPP2R3A mRNA (PMID 35504463)
- [[Biotin co-treated with Pantothenic Acid co-treated with INS protein co-treated with Dexamethasone co-treated with 1-Methyl-3-isobutylxanthine co-treated with Rosiglitazone] results in increased susceptibility to bisphenol A] which results in decreased expression of PRKACB mRNA (PMID 35504463)
- [[Biotin co-treated with Pantothenic Acid co-treated with INS protein co-treated with Dexamethasone co-treated with 1-Methyl-3-isobutylxanthine co-treated with Rosiglitazone] results in increased susceptibility to bisphenol A] which results in decreased expression of PRKG2 mRNA (PMID 35504463)
- [[Biotin co-treated with Pantothenic Acid co-treated with INS protein co-treated with Dexamethasone co-treated with 1-Methyl-3-isobutylxanthine co-treated with Rosiglitazone] results in increased susceptibility to bisphenol A] which results in decreased expression of PROCR mRNA (PMID 35504463)
- [[Biotin co-treated with Pantothenic Acid co-treated with INS protein co-treated with Dexamethasone co-treated with 1-Methyl-3-isobutylxanthine co-treated with Rosiglitazone] results in increased susceptibility to bisphenol A] which results in decreased expression of PROM1 mRNA (PMID 35504463)
- [[Biotin co-treated with Pantothenic Acid co-treated with INS protein co-treated with Dexamethasone co-treated with 1-Methyl-3-isobutylxanthine co-treated with Rosiglitazone] results in increased susceptibility to bisphenol A] which results in decreased expression of PRR5L mRNA (PMID 35504463)
- [[Biotin co-treated with Pantothenic Acid co-treated with INS protein co-treated with Dexamethasone co-treated with 1-Methyl-3-isobutylxanthine co-treated with Rosiglitazone] results in increased susceptibility to bisphenol A] which results in decreased expression of PRRC2B mRNA (PMID 35504463)
- [[Biotin co-treated with Pantothenic Acid co-treated with INS protein co-treated with Dexamethasone co-treated with 1-Methyl-3-isobutylxanthine co-treated with Rosiglitazone] results in increased susceptibility to bisphenol A] which results in decreased expression of PRSS23 mRNA (PMID 35504463)
- [[Biotin co-treated with Pantothenic Acid co-treated with INS protein co-treated with Dexamethasone co-treated with 1-Methyl-3-isobutylxanthine co-treated with Rosiglitazone] results in increased susceptibility to bisphenol A] which results in decreased expression of PRTG mRNA (PMID 35504463)
- [[Biotin co-treated with Pantothenic Acid co-treated with INS protein co-treated with Dexamethasone co-treated with 1-Methyl-3-isobutylxanthine co-treated with Rosiglitazone] results in increased susceptibility to bisphenol A] which results in decreased expression of PTAR1 mRNA (PMID 35504463)
- [[Biotin co-treated with Pantothenic Acid co-treated with INS protein co-treated with Dexamethasone co-treated with 1-Methyl-3-isobutylxanthine co-treated with Rosiglitazone] results in increased susceptibility to bisphenol A] which results in decreased expression of PTPN14 mRNA (PMID 35504463)
- [[Biotin co-treated with Pantothenic Acid co-treated with INS protein co-treated with Dexamethasone co-treated with 1-Methyl-3-isobutylxanthine co-treated with Rosiglitazone] results in increased susceptibility to bisphenol A] which results in decreased expression of PTPRD mRNA (PMID 35504463)
- [[Biotin co-treated with Pantothenic Acid co-treated with INS protein co-treated with Dexamethasone co-treated with 1-Methyl-3-isobutylxanthine co-treated with Rosiglitazone] results in increased susceptibility to bisphenol A] which results in decreased expression of PTPRJ mRNA (PMID 35504463)
- [[Biotin co-treated with Pantothenic Acid co-treated with INS protein co-treated with Dexamethasone co-treated with 1-Methyl-3-isobutylxanthine co-treated with Rosiglitazone] results in increased susceptibility to bisphenol A] which results in decreased expression of QKI mRNA (PMID 35504463)
- [[Biotin co-treated with Pantothenic Acid co-treated with INS protein co-treated with Dexamethasone co-treated with 1-Methyl-3-isobutylxanthine co-treated with Rosiglitazone] results in increased susceptibility to bisphenol A] which results in decreased expression of RAD54L2 mRNA (PMID 35504463)
- [[Biotin co-treated with Pantothenic Acid co-treated with INS protein co-treated with Dexamethasone co-treated with 1-Methyl-3-isobutylxanthine co-treated with Rosiglitazone] results in increased susceptibility to bisphenol A] which results in decreased expression of RAPH1 mRNA (PMID 35504463)
